# JI-38
Type: peptide

Targets:
- GHRH receptor [Ghrhr] (agonist; rat; PMID 20133784)
- GHRH receptor [GHRHR] (agonist, non-selective; human; PMID 24373935)